Organism: Escherichia coli O45:K1 (strain S88 / ExPEC)

Member: TDP-N-acetylfucosamine:lipid II N-acetylfucosaminyltransferase, gene wecF (ECS88_4215), UniProt B7MH57, EC 2.4.1.325
  beta-D-ManNAcA-(1->4)-alpha-D-GlcNAc-di-trans,octa-cis-undecaprenyl diphosphate + dTDP-4-acetamido-4,6-dideoxy-alpha-D-galactose = alpha-D-FucNAc4-(1->4)-beta-D-ManNAcA-(1->4)-D-GlcNAc-undecaprenyl diphosphate + dTDP + H(+) [RHEA:28759]
  Location: Cell inner membrane; Peripheral membrane protein
  Function: Catalyzes the synthesis of Und-PP-GlcNAc-ManNAcA-Fuc4NAc (Lipid III), the third lipid-linked intermediate involved in ECA synthesis.
  Evidence for the pathway: by sequence model
Member: UDP-N-acetyl-D-mannosaminuronic acid transferase, gene wecG (ECS88_4218), UniProt B7MH59, EC 2.4.1.180
  UDP-N-acetyl-alpha-D-mannosaminouronate + N-acetyl-alpha-D-glucosaminyl-di-trans,octa-cis-undecaprenyl diphosphate = beta-D-ManNAcA-(1->4)-alpha-D-GlcNAc-di-trans,octa-cis-undecaprenyl diphosphate + UDP + H(+) [RHEA:28366]
  Evidence for the pathway: by sequence model
Member: Probable ECA polymerase, gene wzyE (ECS88_4217), UniProt B7MH58
  Location: Cell inner membrane; Multi-pass membrane protein
  Function: Probably involved in the polymerization of enterobacterial common antigen (ECA) trisaccharide repeat units.
  Evidence for the pathway: by sequence model

Pathway: enterobacterial common antigen biosynthesis (bacterial outer membrane biogenesis) in Escherichia coli O45:K1 (strain S88 / ExPEC).
